# S -adenosyl-L-methionine cycle II (PWY-5041)

Organism: Pseudomonas aeruginosa PAO1
Source: PAMDB

## Reactions of these enzymes among the pathway's metabolites
1. L-Methionine + Water + Adenosine triphosphate => Phosphate + Pyrophosphate + S-adenosyl-L-methionine; enzyme: S-adenosylmethionine synthase (metK)

## Proteins
S-adenosylmethionine synthase (metK, PA0546); S-adenosyl-L-homocysteine hydrolase adenosylhomocysteinase (adohcyase) (sahH, PA0432); 5-methyltetrahydropteroyltriglutamate--homocysteine methyltransferase (metE, PA1927)

## Metabolites
5-methyltetrahydropteroyl+tri-L-glutamate; tetrahydropteroyl+tri-L-glutamate; S-adenosyl-L-homocysteine; L-homocysteine; adenosine; H2O; L-methionine; ATP; phosphate; diphosphate; S-adenosyl-L-methionine